Text mining of the figure suggests these Homo sapiens genes: ADIPOR1, ACACA, BMS1, ACACB, PRKAA1, PRKAA2, PRKAB1, PRKAB2, PRKAG1, PRKAG2, PRKAG3, CPT1A, CPT2, CHPT1

Caption: Schematic diagram of the signaling pathway investigated in the present study. Salusin-β decreases adipoR1 expression, which reduces the phosphorylation of AMPK and ACC in cells. ACC promotes the synthesis of Malonyl-CoA, which inhibits CPT-1, reducing the transfer of long-chain fatty acyl-CoA from the cytoplasm to mitochondria, thus inhibiting fatty acid β-oxidation. ACC, acetyl-CoA carboxylase; adipoR1, adiponectin receptor 1; AMPK, 5′AMP-dependent protein kinase; CPT-1, carnitine palmitoyl transferase 1; FFA, free fatty acid; p, phosphorylated; RISC, RNA-induced silencing complex; shRNA, short hairpin RNA; siRNA, small interfering RNA
Paper: Overexpression of salusin‑β downregulates adipoR1 expression to prevent fatty acid oxidation in HepG2 cells. Aohong Xu, et al. Mol Med Rep. 2024 Feb;29(2). PMC10784734, F7
Pathway figure: Signaling pathway investigated in the present study
